ARFGAP3: pathway-derived functional interactions
Reactome functional interaction network. Organism: Homo sapiens.

- ARFGAP3 acts on [activation, same complex, shared input] COPA, KDELR2, KDELR3.
- ARFGAP3 acts on [activation] CLTA, CLTB, HRAS, RAC1, RHOA.
- ARFGAP3 is functionally linked, without direction, to [same complex, shared input] ANK1, ANK2, ANK3, ARCN1, ARF4, BET1, CD55, CD59, COPB1, COPB2, COPE, COPG1, COPG2, COPZ1, COPZ2, FOLR1, GBF1, INS, KDELR1, RAB1B, SEC22B, SPTA1, SPTAN1, SPTB, SPTBN1, SPTBN2, SPTBN4, SPTBN5, SURF4, TMED10, TMED2, TMED3, TMED7, TMED9, USO1, YKT6.